Organism: Proteus mirabilis (strain HI4320)

Sub-pathway: L-asparagine from L-aspartate (ammonia route)
Step 1 of 1: Aspartate--ammonia ligase, gene asnA (PMI3052), UniProt B4F0D5, EC 6.3.1.1
  L-aspartate + NH4(+) + ATP = L-asparagine + AMP + diphosphate + H(+) [RHEA:11372]
  Location: Cytoplasm
  Evidence for the pathway: by sequence model

Pathway: L-asparagine biosynthesis (amino-acid biosynthesis) in Proteus mirabilis (strain HI4320).
